Ligand: EPHA7
Organism: Homo sapiens
Protein name: Ephrin type-A receptor 7

Receptors in cell-cell communication lists:
EFNA2 (Ephrin-A2): listed by Baccin 2019 (via LIANA), ConnectomeDB2025, OmniPath ligrecextra; most lists have ligand and receptor the other way round; inferred from the human pair; PMID 22568954
EFNA3 (Ephrin-A3): listed by Baccin 2019 (via LIANA), ConnectomeDB2025, OmniPath ligrecextra; most lists have ligand and receptor the other way round; inferred from the human pair; PMID 22568954, 10366629
EFNA4 (Ephrin-A4): listed by Baccin 2019 (via LIANA), ConnectomeDB2025, OmniPath ligrecextra; most lists have ligand and receptor the other way round; inferred from the human pair; PMID 22568954, 8755474
EFNA5 (Ephrin-A5): listed by Baccin 2019 (via LIANA), ConnectomeDB2025, OmniPath ligrecextra; most lists have ligand and receptor the other way round; PMID 22568954, 22976838, 10366629
EFNA1 (Ephrin-A1): listed by ConnectomeDB2025, HPMR (via LIANA); most lists have ligand and receptor the other way round; inferred from the human pair; PMID 22568954
B4DXG7: listed by OmniPath ligrecextra
FGFR1 (Fibroblast growth factor receptor 1): listed by Cellinker (via LIANA)
FGFR3 (Fibroblast growth factor receptor 3): listed by Cellinker (via LIANA)
PILRB (Paired immunoglobulin-like type 2 receptor beta): listed by Cellinker (via LIANA)